C1QC: pathway-derived functional interactions
Reactome functional interaction network. Organism: Homo sapiens.

- C1QC acts on [catalysis] C2, C4A, C4B.
- C1QC acts on and is acted on by [activation, catalysis, same complex, shared input] C1R, C1S, IGHG1, IGHG2, IGHG3, IGHG4, IGHV, IGHV1-2, IGHV1-46, IGHV1-69, IGHV2-5, IGHV2-70, IGHV3-11, IGHV3-13, IGHV3-23, IGHV3-30, IGHV3-33, IGHV3-48, IGHV3-53, IGHV3-7, IGHV3-9, IGHV4-34, IGHV4-39, IGHV4-59, IGHV7-81, IGKC, IGKV1-12, IGKV1-16, IGKV1-17, IGKV1-33, IGKV1-39, IGKV1-5, IGKV1D-12, IGKV1D-16, IGKV2-29, IGKV2-30, IGKV2D-28, IGKV2D-30, IGKV2D-40, IGKV3-11, IGKV3-15, IGKV3-20, IGKV3D-20, IGKV4-1, IGKV5-2, IGLC1, IGLC2, IGLC3, IGLC6, IGLC7, IGLV, IGLV1-40, IGLV1-44, IGLV1-47, IGLV1-51, IGLV2-11, IGLV2-14, IGLV2-23, IGLV2-8, IGLV3-1, IGLV3-19, IGLV3-21, IGLV3-25, IGLV3-27, IGLV6-57, IGLV7-43, V1-11, V1-13, V1-16, V1-20, V1-3, V1-5, V1-7, V1-9, V2-11, V2-15, V2-17, V2-19, V2-8, V3-2, V3-3, V3-4, V4-1, V4-2, V4-6, V5-1, V5-4, V5-6.
- C1QC acts on and is acted on by [catalysis, same complex, shared input] C1QA, C1QB.
- C1QC is functionally linked, without direction, to [same complex, same reaction] CRP.
- C1QC is functionally linked, without direction, to [same complex, shared input] SERPING1.